One subsystem of iRC1080, a genome-scale metabolic model of Chlamydomonas reinhardtii: 10 reactions and 10 genes.

1. UDP-L-arabinose 4-epimerase, EC 5.1.3.5
   UDP-D-xylose <-> UDP-L-arabinose  (cytosol)
   Genes: CRv4_Au5_s9_g15492_t1

2. UDP-L-arabinose degradation
   H2O + UDP-L-arabinose -> L-Arabinose + H+ + UDP  (cytosol)

3. ATP:L-arabinose 1-phosphotransferase, EC 2.7.1.46
   L-Arabinose + ATP -> Beta-L-Arabinose 1-phosphate + ADP + H+  (cytosol)
   Genes: CRv4_Au5_s3_g10853_t1

4. UTP:UTP-monosaccharide-1-phosphate uridylyltransferase, EC 2.7.7.37
   Beta-L-Arabinose 1-phosphate + H+ + UDP -> Phosphate + UDP-L-arabinose  (cytosol)
   Genes: CRv4_Au5_s14_g5496_t1

5. UDP-D-galactose:NAD+ 6-oxidoreductase, EC 1.1.1.-
   H2O + 2 NAD+ + UDPgalactose -> 3 H+ + 2 NADH + UDPgalacturonate  (cytosol)
   Genes: CRv4_Au5_s14_g5665_t1

6. N acetylglucosamine 6 phosphate synthase, EC 2.3.1.4
   Acetyl-CoA + D-Glucosamine 6-phosphate -> N-Acetyl-D-glucosamine 6-phosphate + CoA + H+  (cytosol)
   Genes: CRv4_Au5_s12_g4266_t1

7. Phosphoacetylglucosamine mutase, EC 5.4.2.3
   N-Acetyl-D-glucosamine 6-phosphate <-> N-Acetyl-D-glucosamine 1-phosphate  (cytosol)
   Genes: CRv4_Au5_s8_g15056_t1

8. UDP-N-acetylglucosamine diphosphorylase, EC 2.7.7.23
   N-Acetyl-D-glucosamine 1-phosphate + H+ + UTP <-> Diphosphate + UDP-N-acetyl-D-glucosamine  (cytosol)
   Genes: CRv4_Au5_s7_g14340_t1

9. D-glucosamine-6-phosphate aminohydrolase (ketol isomerizing), EC 3.5.99.6
   D-Glucosamine 6-phosphate + H2O <-> Beta-D-Fructose 6-phosphate + Ammonium  (cytosol)
   Genes: CRv4_Au5_s1_g1656_t1

10. L-glutamine:D-fructose-6-phosphate isomerase (deaminating), EC 2.6.1.16
   Beta-D-Fructose 6-phosphate + L-Glutamine -> D-Glucosamine 6-phosphate + L-Glutamate  (cytosol)
   Genes: CRv4_Au5_s8_g14973_t1 or CRv4_Au5_s8_g14973_t2

Subsystem: Amino sugar and nucleotide sugar metabolism